Caption: Salvage pathway for cytosine (or 5FC) uptake and conversion to UMP (or 5-fluoro-UMP) in yeast (and in the case of 5FC, the downstream consequences on RNA, DNA, and protein synthesis). Also shown (in abbreviated form) are the alternative pathways for UMP production via the de novo pathway or uridine uptake.
Paper: Mutational Analysis of Flucytosine Resistance in Candida glabrata . Thomas D. Edlind, et al. Antimicrob Agents Chemother. 2010 Nov;54(11):4733-4738. PMC2976130, F1
Pathway figure: Salvage pathway for cytosine (or 5FC) uptake and conversion to UMP (or 5-fluoro-UMP) in yeast (and in the case of 5FC, the downstream consequences on RNA, DNA, and protein synthesis)
